Pathway: D-alanine biosynthesis
Organism: Clostridium perfringens (strain ATCC 13124 / DSM 756 / JCM 1290 / NCIMB 6125 / NCTC 8237 / Type A)

Class: Amino-acid biosynthesis

Sub-pathway: D-alanine from L-alanine
Step 1 of 1: Alanine racemase, gene alr (CPF_0861), UniProt Q0TSS9, EC 5.1.1.1
  L-alanine = D-alanine [RHEA:20249]
  Cofactors: pyridoxal 5'-phosphate
  Evidence for the pathway: by sequence model
